# WD repeat-containing protein 34
KEGG ortholog K22868
Symbol: WDR34

[Diseases]
* Short-rib thoracic dysplasia (H02157)

[Functional classification]
* KEGG Orthology (KO) > Brite Hierarchies > Protein families: signaling and cellular processes > Cilium and associated proteins
* Cilium and associated proteins > Primary cilia and associated proteins > Dynein and associated proteins

[Genes in model organisms]
* Homo sapiens (human): DYNC2I2
* Mus musculus (house mouse): Dync2i2
* Rattus norvegicus (rat): Dync2i2
* Danio rerio (zebrafish): dync2i2

[Cross-references]
* GO: 0045503 0045504

[References]
* Gao D et al. WDR34 is a novel TAK1-associated suppressor of the IL-1R/TLR3/TLR4-induced NF-kappaB activation pathway. Cell Mol Life Sci 66:2573-84 (2009) PMID:19521662
